Acrolein (part 27 of 29)
Homo sapiens, Comparative Toxicogenomics Database, MeSH D000171

- [Acrolein co-treated with methacrylaldehyde co-treated with Ozone] results in increased expression of VARS mRNA (PMID 32845096)
- [Acrolein co-treated with methacrylaldehyde co-treated with alpha-pinene co-treated with Ozone] results in increased oxidation of VAT1 mRNA (PMID 32699268)
- [Air Pollutants results in increased abundance of [Acrolein co-treated with methacrylaldehyde co-treated with alpha-pinene co-treated with Ozone]] which results in increased oxidation of VAT1 mRNA (PMID 32699268)
- [Acrolein co-treated with methacrylaldehyde co-treated with alpha-pinene co-treated with Ozone] results in increased expression of VCF1 mRNA (PMID 32699268)
- [Air Pollutants results in increased abundance of [Acrolein co-treated with methacrylaldehyde co-treated with alpha-pinene co-treated with Ozone]] which results in increased expression of VCF1 mRNA (PMID 32699268)
- [Acrolein co-treated with methacrylaldehyde co-treated with alpha-pinene co-treated with Ozone] results in increased expression of VCL mRNA (PMID 32699268)
- [Air Pollutants results in increased abundance of [Acrolein co-treated with methacrylaldehyde co-treated with alpha-pinene co-treated with Ozone]] which results in increased expression of VCL mRNA (PMID 32699268)
- [Acrolein co-treated with methacrylaldehyde co-treated with alpha-pinene co-treated with Ozone] results in decreased expression of VEGFA mRNA (PMID 32699268)
- [Air Pollutants results in increased abundance of [Acrolein co-treated with methacrylaldehyde co-treated with alpha-pinene co-treated with Ozone]] which results in decreased expression of VEGFA mRNA (PMID 32699268)
- cesium chloride inhibits the reaction [Acrolein results in increased expression of VEGFA protein] (PMID 22928487)
- Rotenone inhibits the reaction [Acrolein results in increased expression of VEGFA protein] (PMID 22928487)
- [Acrolein co-treated with methacrylaldehyde co-treated with Ozone] results in increased oxidation of VIM mRNA (PMID 32845096)
- [Acrolein co-treated with methacrylaldehyde co-treated with alpha-pinene co-treated with Ozone] results in increased expression of VMA21 mRNA (PMID 32699268)
- [Air Pollutants results in increased abundance of [Acrolein co-treated with methacrylaldehyde co-treated with alpha-pinene co-treated with Ozone]] which results in increased expression of VMA21 mRNA (PMID 32699268)
- [Acrolein co-treated with methacrylaldehyde co-treated with alpha-pinene co-treated with Ozone] results in increased oxidation of VOPP1 mRNA (PMID 32699268)
- [Acrolein co-treated with methacrylaldehyde co-treated with Ozone] results in increased oxidation of VOPP1 mRNA (PMID 32845096)
- [Air Pollutants results in increased abundance of [Acrolein co-treated with methacrylaldehyde co-treated with alpha-pinene co-treated with Ozone]] which results in increased oxidation of VOPP1 mRNA (PMID 32699268)
- [Acrolein co-treated with methacrylaldehyde co-treated with Ozone] results in increased expression of VPS13D mRNA (PMID 32845096)
- [Acrolein co-treated with methacrylaldehyde co-treated with alpha-pinene co-treated with Ozone] results in increased expression of and results in increased oxidation of VPS28 mRNA (PMID 32699268)
- [Air Pollutants results in increased abundance of [Acrolein co-treated with methacrylaldehyde co-treated with alpha-pinene co-treated with Ozone]] which results in increased expression of and results in increased oxidation of VPS28 mRNA (PMID 32699268)
- [Acrolein co-treated with methacrylaldehyde co-treated with alpha-pinene co-treated with Ozone] results in increased oxidation of VPS33A mRNA (PMID 32699268)
- [Air Pollutants results in increased abundance of [Acrolein co-treated with methacrylaldehyde co-treated with alpha-pinene co-treated with Ozone]] which results in increased oxidation of VPS33A mRNA (PMID 32699268)
- [Acrolein co-treated with methacrylaldehyde co-treated with alpha-pinene co-treated with Ozone] results in increased oxidation of VPS33B mRNA (PMID 32699268)
- [Air Pollutants results in increased abundance of [Acrolein co-treated with methacrylaldehyde co-treated with alpha-pinene co-treated with Ozone]] which results in increased oxidation of VPS33B mRNA (PMID 32699268)
- [Acrolein co-treated with methacrylaldehyde co-treated with alpha-pinene co-treated with Ozone] results in increased oxidation of VPS41 mRNA (PMID 32699268)
- [Air Pollutants results in increased abundance of [Acrolein co-treated with methacrylaldehyde co-treated with alpha-pinene co-treated with Ozone]] which results in increased oxidation of VPS41 mRNA (PMID 32699268)
- [Acrolein co-treated with methacrylaldehyde co-treated with alpha-pinene co-treated with Ozone] results in decreased expression of and results in increased oxidation of VPS8 mRNA (PMID 32699268)
- [Air Pollutants results in increased abundance of [Acrolein co-treated with methacrylaldehyde co-treated with alpha-pinene co-treated with Ozone]] which results in decreased expression of and results in increased oxidation of VPS8 mRNA (PMID 32699268)
- [Acrolein co-treated with methacrylaldehyde co-treated with alpha-pinene co-treated with Ozone] results in decreased expression of WASF1 mRNA (PMID 32699268)
- [Air Pollutants results in increased abundance of [Acrolein co-treated with methacrylaldehyde co-treated with alpha-pinene co-treated with Ozone]] which results in decreased expression of WASF1 mRNA (PMID 32699268)
- [Acrolein co-treated with methacrylaldehyde co-treated with alpha-pinene co-treated with Ozone] results in decreased expression of WASH5P mRNA (PMID 32699268)
- [Air Pollutants results in increased abundance of [Acrolein co-treated with methacrylaldehyde co-treated with alpha-pinene co-treated with Ozone]] which results in decreased expression of WASH5P mRNA (PMID 32699268)
- [Acrolein co-treated with methacrylaldehyde co-treated with alpha-pinene co-treated with Ozone] results in increased oxidation of WASHC2A mRNA (PMID 32699268)
- [Air Pollutants results in increased abundance of [Acrolein co-treated with methacrylaldehyde co-treated with alpha-pinene co-treated with Ozone]] which results in increased oxidation of WASHC2A mRNA (PMID 32699268)
- [Acrolein co-treated with methacrylaldehyde co-treated with alpha-pinene co-treated with Ozone] results in increased oxidation of WASHC2C mRNA (PMID 32699268)
- [Air Pollutants results in increased abundance of [Acrolein co-treated with methacrylaldehyde co-treated with alpha-pinene co-treated with Ozone]] which results in increased oxidation of WASHC2C mRNA (PMID 32699268)
- [Acrolein co-treated with methacrylaldehyde co-treated with alpha-pinene co-treated with Ozone] results in increased oxidation of WASHC3 mRNA (PMID 32699268)
- [Air Pollutants results in increased abundance of [Acrolein co-treated with methacrylaldehyde co-treated with alpha-pinene co-treated with Ozone]] which results in increased oxidation of WASHC3 mRNA (PMID 32699268)
- [Acrolein co-treated with methacrylaldehyde co-treated with alpha-pinene co-treated with Ozone] results in decreased expression of WDCP mRNA (PMID 32699268)
- [Air Pollutants results in increased abundance of [Acrolein co-treated with methacrylaldehyde co-treated with alpha-pinene co-treated with Ozone]] which results in decreased expression of WDCP mRNA (PMID 32699268)
- [Acrolein co-treated with methacrylaldehyde co-treated with Ozone] results in increased oxidation of WDFY1 mRNA (PMID 32845096)
- [Acrolein co-treated with methacrylaldehyde co-treated with alpha-pinene co-treated with Ozone] results in decreased expression of WDFY2 mRNA (PMID 32699268)
- [Air Pollutants results in increased abundance of [Acrolein co-treated with methacrylaldehyde co-treated with alpha-pinene co-treated with Ozone]] which results in decreased expression of WDFY2 mRNA (PMID 32699268)
- [Acrolein co-treated with methacrylaldehyde co-treated with alpha-pinene co-treated with Ozone] results in increased expression of and results in increased oxidation of WDR1 mRNA (PMID 32699268)
- [Air Pollutants results in increased abundance of [Acrolein co-treated with methacrylaldehyde co-treated with alpha-pinene co-treated with Ozone]] which results in increased expression of and results in increased oxidation of WDR1 mRNA (PMID 32699268)
- [Acrolein co-treated with methacrylaldehyde co-treated with alpha-pinene co-treated with Ozone] results in increased oxidation of WDR11 mRNA (PMID 32699268)
- [Air Pollutants results in increased abundance of [Acrolein co-treated with methacrylaldehyde co-treated with alpha-pinene co-treated with Ozone]] which results in increased oxidation of WDR11 mRNA (PMID 32699268)
- [Acrolein co-treated with methacrylaldehyde co-treated with alpha-pinene co-treated with Ozone] results in increased oxidation of WDR13 mRNA (PMID 32699268)
- [Air Pollutants results in increased abundance of [Acrolein co-treated with methacrylaldehyde co-treated with alpha-pinene co-treated with Ozone]] which results in increased oxidation of WDR13 mRNA (PMID 32699268)
- [Acrolein co-treated with methacrylaldehyde co-treated with alpha-pinene co-treated with Ozone] results in increased oxidation of WDR18 mRNA (PMID 32699268)
- [Air Pollutants results in increased abundance of [Acrolein co-treated with methacrylaldehyde co-treated with alpha-pinene co-treated with Ozone]] which results in increased oxidation of WDR18 mRNA (PMID 32699268)
- [Acrolein co-treated with methacrylaldehyde co-treated with alpha-pinene co-treated with Ozone] affects the expression of WDR37 mRNA (PMID 32699268)
- [Acrolein co-treated with methacrylaldehyde co-treated with Ozone] affects the expression of WDR37 mRNA (PMID 32845096)
- [Air Pollutants results in increased abundance of [Acrolein co-treated with methacrylaldehyde co-treated with alpha-pinene co-treated with Ozone]] which affects the expression of WDR37 mRNA (PMID 32699268)
- [Acrolein co-treated with methacrylaldehyde co-treated with alpha-pinene co-treated with Ozone] results in increased expression of WDR4 mRNA (PMID 32699268)
- [Air Pollutants results in increased abundance of [Acrolein co-treated with methacrylaldehyde co-treated with alpha-pinene co-treated with Ozone]] which results in increased expression of WDR4 mRNA (PMID 32699268)
- [Acrolein co-treated with methacrylaldehyde co-treated with alpha-pinene co-treated with Ozone] results in increased oxidation of WDR43 mRNA (PMID 32699268)
- [Acrolein co-treated with methacrylaldehyde co-treated with Ozone] results in increased oxidation of WDR43 mRNA (PMID 32845096)
- [Air Pollutants results in increased abundance of [Acrolein co-treated with methacrylaldehyde co-treated with alpha-pinene co-treated with Ozone]] which results in increased oxidation of WDR43 mRNA (PMID 32699268)
- [Acrolein co-treated with methacrylaldehyde co-treated with alpha-pinene co-treated with Ozone] results in decreased expression of WDR44 mRNA (PMID 32699268)
- [Air Pollutants results in increased abundance of [Acrolein co-treated with methacrylaldehyde co-treated with alpha-pinene co-treated with Ozone]] which results in decreased expression of WDR44 mRNA (PMID 32699268)
- [Acrolein co-treated with methacrylaldehyde co-treated with alpha-pinene co-treated with Ozone] results in increased oxidation of WDR45B mRNA (PMID 32699268)
- [Air Pollutants results in increased abundance of [Acrolein co-treated with methacrylaldehyde co-treated with alpha-pinene co-treated with Ozone]] which results in increased oxidation of WDR45B mRNA (PMID 32699268)
- [Acrolein co-treated with methacrylaldehyde co-treated with alpha-pinene co-treated with Ozone] results in increased oxidation of WDR47 mRNA (PMID 32699268)
- [Air Pollutants results in increased abundance of [Acrolein co-treated with methacrylaldehyde co-treated with alpha-pinene co-treated with Ozone]] which results in increased oxidation of WDR47 mRNA (PMID 32699268)
- [Acrolein co-treated with methacrylaldehyde co-treated with alpha-pinene co-treated with Ozone] results in increased oxidation of WDR6 mRNA (PMID 32699268)
- [Air Pollutants results in increased abundance of [Acrolein co-treated with methacrylaldehyde co-treated with alpha-pinene co-treated with Ozone]] which results in increased oxidation of WDR6 mRNA (PMID 32699268)
- [Acrolein co-treated with methacrylaldehyde co-treated with alpha-pinene co-treated with Ozone] results in increased expression of WDR75 mRNA (PMID 32699268)
- [Air Pollutants results in increased abundance of [Acrolein co-treated with methacrylaldehyde co-treated with alpha-pinene co-treated with Ozone]] which results in increased expression of WDR75 mRNA (PMID 32699268)
- [Acrolein co-treated with methacrylaldehyde co-treated with alpha-pinene co-treated with Ozone] results in increased oxidation of WDR90 mRNA (PMID 32699268)
- [Acrolein co-treated with methacrylaldehyde co-treated with Ozone] results in increased oxidation of WDR90 mRNA (PMID 32845096)
- [Air Pollutants results in increased abundance of [Acrolein co-treated with methacrylaldehyde co-treated with alpha-pinene co-treated with Ozone]] which results in increased oxidation of WDR90 mRNA (PMID 32699268)
- [Acrolein co-treated with methacrylaldehyde co-treated with alpha-pinene co-treated with Ozone] results in increased expression of WDSUB1 mRNA (PMID 32699268)
- [Acrolein co-treated with methacrylaldehyde co-treated with Ozone] results in increased expression of WDSUB1 mRNA (PMID 32845096)
- [Air Pollutants results in increased abundance of [Acrolein co-treated with methacrylaldehyde co-treated with alpha-pinene co-treated with Ozone]] which results in increased expression of WDSUB1 mRNA (PMID 32699268)
- [Acrolein co-treated with methacrylaldehyde co-treated with alpha-pinene co-treated with Ozone] results in increased oxidation of WLS mRNA (PMID 32699268)
- [Air Pollutants results in increased abundance of [Acrolein co-treated with methacrylaldehyde co-treated with alpha-pinene co-treated with Ozone]] which results in increased oxidation of WLS mRNA (PMID 32699268)
- [Acrolein co-treated with methacrylaldehyde co-treated with alpha-pinene co-treated with Ozone] affects the expression of WNT5A mRNA (PMID 32699268)
- [Air Pollutants results in increased abundance of [Acrolein co-treated with methacrylaldehyde co-treated with alpha-pinene co-treated with Ozone]] which affects the expression of WNT5A mRNA (PMID 32699268)
- [Acrolein co-treated with methacrylaldehyde co-treated with Ozone] results in decreased expression of WRNIP1 mRNA (PMID 32845096)
- [Acrolein co-treated with methacrylaldehyde co-treated with alpha-pinene co-treated with Ozone] results in increased oxidation of WSB2 mRNA (PMID 32699268)
- [Acrolein co-treated with methacrylaldehyde co-treated with Ozone] results in increased oxidation of WSB2 mRNA (PMID 32845096)
- [Air Pollutants results in increased abundance of [Acrolein co-treated with methacrylaldehyde co-treated with alpha-pinene co-treated with Ozone]] which results in increased oxidation of WSB2 mRNA (PMID 32699268)
- [Acrolein co-treated with methacrylaldehyde co-treated with Ozone] results in decreased expression of WWC2 mRNA (PMID 32845096)
- [Acrolein co-treated with methacrylaldehyde co-treated with alpha-pinene co-treated with Ozone] results in increased oxidation of WWP2 mRNA (PMID 32699268)
- [Air Pollutants results in increased abundance of [Acrolein co-treated with methacrylaldehyde co-treated with alpha-pinene co-treated with Ozone]] which results in increased oxidation of WWP2 mRNA (PMID 32699268)
- [Acrolein co-treated with methacrylaldehyde co-treated with alpha-pinene co-treated with Ozone] results in increased oxidation of XBP1 mRNA (PMID 32699268)
- [Air Pollutants results in increased abundance of [Acrolein co-treated with methacrylaldehyde co-treated with alpha-pinene co-treated with Ozone]] which results in increased oxidation of XBP1 mRNA (PMID 32699268)
- [Acrolein co-treated with methacrylaldehyde co-treated with alpha-pinene co-treated with Ozone] results in decreased expression of XIAP mRNA (PMID 32699268)
- [Air Pollutants results in increased abundance of [Acrolein co-treated with methacrylaldehyde co-treated with alpha-pinene co-treated with Ozone]] which results in decreased expression of XIAP mRNA (PMID 32699268)
- [Acrolein co-treated with methacrylaldehyde co-treated with alpha-pinene co-treated with Ozone] results in increased oxidation of XPC mRNA (PMID 32699268)
- [Air Pollutants results in increased abundance of [Acrolein co-treated with methacrylaldehyde co-treated with alpha-pinene co-treated with Ozone]] which results in increased oxidation of XPC mRNA (PMID 32699268)
- [Acrolein co-treated with methacrylaldehyde co-treated with alpha-pinene co-treated with Ozone] results in increased oxidation of XPNPEP1 mRNA (PMID 32699268)
- [Air Pollutants results in increased abundance of [Acrolein co-treated with methacrylaldehyde co-treated with alpha-pinene co-treated with Ozone]] which results in increased oxidation of XPNPEP1 mRNA (PMID 32699268)
- [Acrolein co-treated with methacrylaldehyde co-treated with alpha-pinene co-treated with Ozone] results in increased oxidation of XPO1 mRNA (PMID 32699268)
- [Air Pollutants results in increased abundance of [Acrolein co-treated with methacrylaldehyde co-treated with alpha-pinene co-treated with Ozone]] which results in increased oxidation of XPO1 mRNA (PMID 32699268)
- [Acrolein co-treated with methacrylaldehyde co-treated with alpha-pinene co-treated with Ozone] results in increased oxidation of XPO4 mRNA (PMID 32699268)
- [Air Pollutants results in increased abundance of [Acrolein co-treated with methacrylaldehyde co-treated with alpha-pinene co-treated with Ozone]] which results in increased oxidation of XPO4 mRNA (PMID 32699268)
- [Acrolein co-treated with methacrylaldehyde co-treated with alpha-pinene co-treated with Ozone] results in increased expression of XPO5 mRNA (PMID 32699268)
- [Air Pollutants results in increased abundance of [Acrolein co-treated with methacrylaldehyde co-treated with alpha-pinene co-treated with Ozone]] which results in increased expression of XPO5 mRNA (PMID 32699268)
- [Acrolein co-treated with methacrylaldehyde co-treated with alpha-pinene co-treated with Ozone] results in increased oxidation of XPO6 mRNA (PMID 32699268)
- [Air Pollutants results in increased abundance of [Acrolein co-treated with methacrylaldehyde co-treated with alpha-pinene co-treated with Ozone]] which results in increased oxidation of XPO6 mRNA (PMID 32699268)
- [Acrolein co-treated with methacrylaldehyde co-treated with alpha-pinene co-treated with Ozone] results in increased oxidation of XPO7 mRNA (PMID 32699268)
- [Acrolein co-treated with methacrylaldehyde co-treated with Ozone] results in increased oxidation of XPO7 mRNA (PMID 32845096)
- [Air Pollutants results in increased abundance of [Acrolein co-treated with methacrylaldehyde co-treated with alpha-pinene co-treated with Ozone]] which results in increased oxidation of XPO7 mRNA (PMID 32699268)
- [Acrolein co-treated with methacrylaldehyde co-treated with alpha-pinene co-treated with Ozone] results in increased oxidation of XRCC2 mRNA (PMID 32699268)
- [Air Pollutants results in increased abundance of [Acrolein co-treated with methacrylaldehyde co-treated with alpha-pinene co-treated with Ozone]] which results in increased oxidation of XRCC2 mRNA (PMID 32699268)
- [Acrolein co-treated with methacrylaldehyde co-treated with alpha-pinene co-treated with Ozone] results in increased oxidation of XRCC6 mRNA (PMID 32699268)
- [Air Pollutants results in increased abundance of [Acrolein co-treated with methacrylaldehyde co-treated with alpha-pinene co-treated with Ozone]] which results in increased oxidation of XRCC6 mRNA (PMID 32699268)
- [Acrolein co-treated with methacrylaldehyde co-treated with alpha-pinene co-treated with Ozone] results in decreased expression of YAF2 mRNA (PMID 32699268)
- [Air Pollutants results in increased abundance of [Acrolein co-treated with methacrylaldehyde co-treated with alpha-pinene co-treated with Ozone]] which results in decreased expression of YAF2 mRNA (PMID 32699268)
- [Acrolein co-treated with methacrylaldehyde co-treated with alpha-pinene co-treated with Ozone] results in decreased expression of and results in increased oxidation of YAP1 mRNA (PMID 32699268)
- [Air Pollutants results in increased abundance of [Acrolein co-treated with methacrylaldehyde co-treated with alpha-pinene co-treated with Ozone]] which results in decreased expression of and results in increased oxidation of YAP1 mRNA (PMID 32699268)
- [Acrolein co-treated with methacrylaldehyde co-treated with alpha-pinene co-treated with Ozone] results in decreased expression of YBX3 mRNA (PMID 32699268)
- [Air Pollutants results in increased abundance of [Acrolein co-treated with methacrylaldehyde co-treated with alpha-pinene co-treated with Ozone]] which results in decreased expression of YBX3 mRNA (PMID 32699268)
- [Acrolein co-treated with methacrylaldehyde co-treated with alpha-pinene co-treated with Ozone] results in increased oxidation of YES1 mRNA (PMID 32699268)
- [Air Pollutants results in increased abundance of [Acrolein co-treated with methacrylaldehyde co-treated with alpha-pinene co-treated with Ozone]] which results in increased oxidation of YES1 mRNA (PMID 32699268)
- [Acrolein co-treated with methacrylaldehyde co-treated with alpha-pinene co-treated with Ozone] results in increased oxidation of YIF1B mRNA (PMID 32699268)
- [Air Pollutants results in increased abundance of [Acrolein co-treated with methacrylaldehyde co-treated with alpha-pinene co-treated with Ozone]] which results in increased oxidation of YIF1B mRNA (PMID 32699268)
- [Acrolein co-treated with methacrylaldehyde co-treated with alpha-pinene co-treated with Ozone] results in increased expression of YPEL5 mRNA (PMID 32699268)
- [Air Pollutants results in increased abundance of [Acrolein co-treated with methacrylaldehyde co-treated with alpha-pinene co-treated with Ozone]] which results in increased expression of YPEL5 mRNA (PMID 32699268)
- [Acrolein co-treated with methacrylaldehyde co-treated with alpha-pinene co-treated with Ozone] results in increased expression of YTHDC1 mRNA (PMID 32699268)
- [Acrolein co-treated with methacrylaldehyde co-treated with Ozone] results in increased expression of YTHDC1 mRNA (PMID 32845096)
- [Air Pollutants results in increased abundance of [Acrolein co-treated with methacrylaldehyde co-treated with alpha-pinene co-treated with Ozone]] which results in increased expression of YTHDC1 mRNA (PMID 32699268)
- [Acrolein co-treated with methacrylaldehyde co-treated with Ozone] results in increased oxidation of YWHAQ mRNA (PMID 32845096)
- [Acrolein co-treated with methacrylaldehyde co-treated with alpha-pinene co-treated with Ozone] results in increased oxidation of YWHAZ mRNA (PMID 32699268)
- [Acrolein co-treated with methacrylaldehyde co-treated with Ozone] results in decreased expression of YWHAZ mRNA (PMID 32845096)
- [Air Pollutants results in increased abundance of [Acrolein co-treated with methacrylaldehyde co-treated with alpha-pinene co-treated with Ozone]] which results in increased oxidation of YWHAZ mRNA (PMID 32699268)
- [Acrolein co-treated with methacrylaldehyde co-treated with alpha-pinene co-treated with Ozone] results in increased oxidation of YY1 mRNA (PMID 32699268)
- [Air Pollutants results in increased abundance of [Acrolein co-treated with methacrylaldehyde co-treated with alpha-pinene co-treated with Ozone]] which results in increased oxidation of YY1 mRNA (PMID 32699268)
- [Acrolein co-treated with methacrylaldehyde co-treated with alpha-pinene co-treated with Ozone] results in decreased expression of YY1AP1 mRNA (PMID 32699268)
- [Acrolein co-treated with methacrylaldehyde co-treated with Ozone] results in decreased expression of YY1AP1 mRNA (PMID 32845096)
- [Air Pollutants results in increased abundance of [Acrolein co-treated with methacrylaldehyde co-treated with alpha-pinene co-treated with Ozone]] which results in decreased expression of YY1AP1 mRNA (PMID 32699268)
- [Acrolein co-treated with methacrylaldehyde co-treated with alpha-pinene co-treated with Ozone] results in decreased expression of and results in increased oxidation of ZBED1 mRNA (PMID 32699268)
- [Air Pollutants results in increased abundance of [Acrolein co-treated with methacrylaldehyde co-treated with alpha-pinene co-treated with Ozone]] which results in decreased expression of and results in increased oxidation of ZBED1 mRNA (PMID 32699268)
- [Acrolein co-treated with methacrylaldehyde co-treated with alpha-pinene co-treated with Ozone] results in decreased expression of ZBED6 mRNA (PMID 32699268)
- [Air Pollutants results in increased abundance of [Acrolein co-treated with methacrylaldehyde co-treated with alpha-pinene co-treated with Ozone]] which results in decreased expression of ZBED6 mRNA (PMID 32699268)
- [Acrolein co-treated with methacrylaldehyde co-treated with alpha-pinene co-treated with Ozone] results in increased oxidation of ZBTB22 mRNA (PMID 32699268)
- [Air Pollutants results in increased abundance of [Acrolein co-treated with methacrylaldehyde co-treated with alpha-pinene co-treated with Ozone]] which results in increased oxidation of ZBTB22 mRNA (PMID 32699268)
- [Acrolein co-treated with methacrylaldehyde co-treated with alpha-pinene co-treated with Ozone] results in decreased expression of ZBTB40 mRNA (PMID 32699268)
- [Air Pollutants results in increased abundance of [Acrolein co-treated with methacrylaldehyde co-treated with alpha-pinene co-treated with Ozone]] which results in decreased expression of ZBTB40 mRNA (PMID 32699268)
- [Acrolein co-treated with methacrylaldehyde co-treated with alpha-pinene co-treated with Ozone] results in decreased expression of ZBTB41 mRNA (PMID 32699268)
- [Air Pollutants results in increased abundance of [Acrolein co-treated with methacrylaldehyde co-treated with alpha-pinene co-treated with Ozone]] which results in decreased expression of ZBTB41 mRNA (PMID 32699268)
- [Acrolein co-treated with methacrylaldehyde co-treated with alpha-pinene co-treated with Ozone] results in decreased expression of and results in increased oxidation of ZBTB43 mRNA (PMID 32699268)
- [Air Pollutants results in increased abundance of [Acrolein co-treated with methacrylaldehyde co-treated with alpha-pinene co-treated with Ozone]] which results in decreased expression of and results in increased oxidation of ZBTB43 mRNA (PMID 32699268)
- [Acrolein co-treated with methacrylaldehyde co-treated with alpha-pinene co-treated with Ozone] results in decreased expression of ZC3H11A mRNA (PMID 32699268)
- [Air Pollutants results in increased abundance of [Acrolein co-treated with methacrylaldehyde co-treated with alpha-pinene co-treated with Ozone]] which results in decreased expression of ZC3H11A mRNA (PMID 32699268)
- [Acrolein co-treated with methacrylaldehyde co-treated with alpha-pinene co-treated with Ozone] results in decreased expression of ZC3H12A mRNA (PMID 32699268)
- [Air Pollutants results in increased abundance of [Acrolein co-treated with methacrylaldehyde co-treated with alpha-pinene co-treated with Ozone]] which results in decreased expression of ZC3H12A mRNA (PMID 32699268)
- [Acrolein co-treated with methacrylaldehyde co-treated with alpha-pinene co-treated with Ozone] results in decreased expression of ZC3H12C mRNA (PMID 32699268)
- [Air Pollutants results in increased abundance of [Acrolein co-treated with methacrylaldehyde co-treated with alpha-pinene co-treated with Ozone]] which results in decreased expression of ZC3H12C mRNA (PMID 32699268)
- [Acrolein co-treated with methacrylaldehyde co-treated with alpha-pinene co-treated with Ozone] results in increased oxidation of ZC3H7A mRNA (PMID 32699268)
- [Air Pollutants results in increased abundance of [Acrolein co-treated with methacrylaldehyde co-treated with alpha-pinene co-treated with Ozone]] which results in increased oxidation of ZC3H7A mRNA (PMID 32699268)
- [Acrolein co-treated with methacrylaldehyde co-treated with alpha-pinene co-treated with Ozone] results in increased expression of ZC3HC1 mRNA (PMID 32699268)
- [Air Pollutants results in increased abundance of [Acrolein co-treated with methacrylaldehyde co-treated with alpha-pinene co-treated with Ozone]] which results in increased expression of ZC3HC1 mRNA (PMID 32699268)
- [Acrolein co-treated with methacrylaldehyde co-treated with alpha-pinene co-treated with Ozone] results in decreased expression of ZCCHC7 mRNA (PMID 32699268)
- [Air Pollutants results in increased abundance of [Acrolein co-treated with methacrylaldehyde co-treated with alpha-pinene co-treated with Ozone]] which results in decreased expression of ZCCHC7 mRNA (PMID 32699268)
- [Acrolein co-treated with methacrylaldehyde co-treated with alpha-pinene co-treated with Ozone] results in increased oxidation of ZDBF2 mRNA (PMID 32699268)
- [Air Pollutants results in increased abundance of [Acrolein co-treated with methacrylaldehyde co-treated with alpha-pinene co-treated with Ozone]] which results in increased oxidation of ZDBF2 mRNA (PMID 32699268)
- [Acrolein co-treated with methacrylaldehyde co-treated with alpha-pinene co-treated with Ozone] results in increased oxidation of ZDHHC20 mRNA (PMID 32699268)
- [Air Pollutants results in increased abundance of [Acrolein co-treated with methacrylaldehyde co-treated with alpha-pinene co-treated with Ozone]] which results in increased oxidation of ZDHHC20 mRNA (PMID 32699268)
